Caption: (A) Hypothetical model showing the function of the BLR complex in carbon sensing. The BLR-1 and/or BLR-2 could perceive or transduce the signal originated from the lack of glucose detected by a sensor/receptor (CS) or due the lack of reducing power in the cell, via reactive oxygen species (ROS) originated from the mitochondria (M), resulting in the induction of gene expression. (B) Hypothetical model integrating the distinct elements that participate in blue-light perception in Trichoderma atroviride. Two independent light inputs are necessary induce conidiation. The BLR independent pathway could activate adenylyl cyclase (AC), leading to the production cAMP, which in turn binds to the PKA regulatory subunit (R), resulting in the activation of the catalytic subunit (C). Phosphodiesterase (PD) would regulate the levels of cAMP, exerting a negative control on photoconidiation. The increase in PKA activity would activate the BLR complex, triggering the expression of the blue-light-responsive genes; such a function may involve direct phosphorylation of either of the BLR proteins or phosphorylation of an as-yet-unidentified regulatory partner (TA). Alternatively, PKA may phosphorylate a putative transcription factor (TF), whose modification is necessary for gene activation. Noncontinuous lines indicate hypothetical steps.
Paper: Cross Talk between a Fungal Blue-Light Perception System and the Cyclic AMP Signaling Pathway. Sergio Casas-Flores, et al. Eukaryot Cell. 2006 Mar;5(3):499-506. PMC1398060, F6
Pathway figure: Hypothetical model showing the function of the BLR complex in carbon sensing
